A KEGG ortholog group

Functional classification:
  KEGG Orthology (KO) > Not Included in Pathway or Brite > Unclassified: metabolism > Enzymes with EC numbers

Name of this ortholog: dehydrogenase/reductase SDR family member 2
KEGG ortholog K11164
Symbol: DHRS2
EC: 1.1.-.-

Genes in model organisms:
  Homo sapiens (human): DHRS2
  Mus musculus (house mouse): Dhrs2
  Rattus norvegicus (rat): Dhrs2

References:
  Gabrielli F et al. A nuclear protein, synthesized in growth-arrested human hepatoblastoma cells, is a novel member of the short-chain alcohol dehydrogenase family. Eur J Biochem 232:473-7 (1995) PMID:7556196
